miRNA biogenesis
Organism: Bos taurus. WikiPathways WP3140.
This pathway was inferred from Homo sapiens pathway WP2338 with a 77.0% conversion rate.
Classified as: microRNA pathway

microRNA biogenesis + an example of a miRBase entry.
As an example immature hsa-mir-146a is shown

How the pathway is wired (the order is not curated; it follows the arrows of the diagram):
1. pri-miRNAs [nucleus] is converted to 5'; 3' (with DROSHA:DGCR8 complex)
2. 5'; 3' is converted to 5' (promoted by RAN:XPO5:GTP complex)
3. 5' -- 5'
4. 5' -- 3'
5. 5'; 3'; 5'; 3' is converted to 3'; 5' + 5'; 3' (with DICER1:TARBP2 complex)
6. pre-miRNA [nucleus] -- 5' [nucleus]
7. 5' [nucleus] -- pre-miRNA [nucleus]
8. 5' [nucleus] -- 5' [nucleus]
9. 5' [nucleus] -- 3' [nucleus]
10. 5' [nucleus] -- Label [nucleus]
11. 3' -- 3'
12. 3' -- 5'

Also drawn, without a connecting line: RNA polymerase II [nucleus]

Members (6): RAN, XPO5, DROSHA, DICER1, DGCR8, TARBP2

Compounds: GTP (HMDB0001440)

Diagram labels: Transcription; Stem-loop sequence hsa-mir-146a Accession: MI0000477 Previous: hsa-mir-146; pre-miRNA; Cytoplasm; Nucleus; miRNA duplex; Mature sequence hsa-miR-146a-5p Accession: MIMAT0000449 Previous: hsa-miR-146;hsa-miR-146a
References:
- Wienholds E et al. (2005) MicroRNA function in animal development. FEBS Lett. PMID 16111679
- Yang JS et al. (2011) Widespread regulatory activity of vertebrate microRNA* species. RNA. PMID 21177881